mc2r (ZFIN:ZDB-GENE-030502-2)
Organism: Danio rerio
Type: Gene Ontology causal activity model

Annotated activities:
- mc2r has corticotropin receptor activity [PMID 20138960]
- mc2r acts causally upstream of or within adrenal gland development [PMID 17082325]
- mc2r acts causally upstream of or within adenylate cyclase-activating G protein-coupled receptor signaling pathway [PMID 20138960]
- mc2r acts causally upstream of or within multicellular organismal response to stress [PMID 25748166]
Other statements:
- mc2r (located in cytoplasm) [PMID 20138960]
- mc2r (located in plasma membrane) [PMID 20138960]